SynGO synapse annotation of Rpl18a
GO-CAM causal activity model. Organism: Rattus norvegicus.
Rationale: A total of 296 proteins were identified in a PSD preparation by from forebrain or cerebellum by LC-MS/MS. For proteins coming from datasets derived from PSD (detergent-resistant synaptic junctions) preparations without defined selection / enrichment of the pre- or postsynaptic compartment we cannot assign these proteins to excitatory and/or inhibitory nor to the presynapse or / and postsynapse without further information.. Experimental description: "PSD fractions were prepared from rat forebrains and cerebellums at 4 °C (22)." p.1159

Annotated activities:
1. activity of Rpl18a [cell fractionation, mass spectrometry: PMID 16507876]
   occurs in: synapse (part of forebrain) [PMID 16507876]

2. activity of Rpl18a [cell fractionation, mass spectrometry: PMID 16507876]
   occurs in: synapse (part of cerebellum) [PMID 16507876]

Gene products: Rpl18a